Reaction: NADP+ + Coenzyme A + Cinnamaldehyde <-> H+ + NADPH + Cinnamoyl-CoA (SABIO-RK)
Pathways: Biosynthesis of secondary metabolites; Metabolic pathways; Phenylpropanoid biosynthesis
KEGG Reaction: R02506